Left side:
- 17beta-estradiol 17-sulfate [17β-estradiol 17-sulfate(1−)] (outside): CHEBI:190469; formula C18H23O5S, charge -1; SMILES C[C@]12CC[C@@H]3c4ccc(O)cc4CC[C@H]3[C@@H]1CC[C@@H]2OS(=O)(=O)[O-]
- 2 x Na(+) [sodium(1+)] (outside): CHEBI:29101; formula Na, charge 1; SMILES [Na+]
Right side:
- 17beta-estradiol 17-sulfate [17β-estradiol 17-sulfate(1−)] (inside): CHEBI:190469; formula C18H23O5S, charge -1; SMILES C[C@]12CC[C@@H]3c4ccc(O)cc4CC[C@H]3[C@@H]1CC[C@@H]2OS(=O)(=O)[O-]
- 2 x Na(+) [sodium(1+)] (inside): CHEBI:29101; formula Na, charge 1; SMILES [Na+]
Reaction SMILES (left to right): [H][C@@]12CCC3=CC(O)=CC=C3[C@@]1([H])CC[C@]1(C)[C@@H](OS(=O)(=O)[O-])CC[C@@]21[H].[Na+].[Na+]>>[H][C@@]12CCC3=CC(O)=CC=C3[C@@]1([H])CC[C@]1(C)[C@@H](OS(=O)(=O)[O-])CC[C@@]21[H].[Na+].[Na+]
Status: approved, transport across a membrane, chemically balanced.

Enzymes curated in Swiss-Prot (4 proteins, 4 organisms):
- Homo sapiens (Human): SLC10A6, Sodium-dependent organic anion transporter (Q3KNW5; experimental; PMID:28951227)
- Bos taurus (Bovine): SLC10A6, Sodium-dependent organic anion transporter (A6QP84; by similarity)
- Mus musculus (Mouse): Slc10a6, Sodium-dependent organic anion transporter (Q9CXB2; by similarity)
- Rattus norvegicus (Rat): Slc10a6, Sodium-dependent organic anion transporter (Q70EX6; by similarity)

Literature: PMID:28951227

These participants make up RHEA:71359: 17beta-estradiol 17-sulfate(out) + 2 Na(+)(out) = 17beta-estradiol 17-sulfate(in) + 2 Na(+)(in)
